Reaction: ITP (MNXM1103428) + compound 0214545 (MNXM164225) = IDP (MNXM1104559) + CO2 (MNXM13) + 3-Fluoro-phosphoenolpyruvate (MNXM166173)
Not balanced or not checked.
Compounds:
- ITP (MNXM1103428; chebi:61402), C10H11N4O14P3, charge -4, SMILES O=C1NC=NC2=C1N=CN2[C@@H]1O[C@H](COP(=O)([O-])OP(=O)([O-])OP(=O)([O-])[O-])[C@@H](O)[C@H]1O
- compound 0214545 (MNXM164225; envipathM:650babc9-9d68-4b73-9332-11972ca26f7b/compound/2915b5cb-a602-4631-9be2-36b48694ae7f), C4HFO5, charge -2, SMILES O=C([O-])C(=O)C(F)C(=O)[O-]
- IDP (MNXM1104559; chebi:58280), C10H11N4O11P2, charge -3, SMILES O=C1NC=NC2=C1N=CN2[C@@H]1O[C@H](COP(=O)([O-])OP(=O)([O-])[O-])[C@@H](O)[C@H]1O
- CO2 (MNXM13; chebi:16526), CO2, charge 0, SMILES O=C=O
- 3-Fluoro-phosphoenolpyruvate (MNXM166173; sabiorkM:26329)

The same reaction in each source database:
- SABIO-RK: CO2 + IDP + 3-Fluoro-phosphoenolpyruvate = ITP + 3-Fluorooxaloacetate

Names: phosphoenolpyruvate carboxykinase (GTP)
EC numbers: 4.1.1.32 (phosphoenolpyruvate carboxykinase (GTP))
Source identifiers: SABIO-RK 11264
MetaNetX MNXR130362
